Complex roles of Wnts in cartilage homeostasis and disease
To Wnt or not to Wnt: the bone and joint health dilemma. Rik J. Lories, et al. Nat Rev Rheumatol. ;9(6):328-339. PMC4830431, F4

The complex roles of Wnts in cartilage homeostasis and disease. a | Both overexpression and loss of β-catenin in the articular cartilage lead to joint damage. Overexpression β-catenin results in chondrocytes hypertrophy and loss of matrix quality, whereas loss of β-catenin function results in tissue damage through chondrocyte death. b | Canonical and noncanonical Wnt signalling pathways keep each other in check through reciprocal inhibition. The canonical pathway appears to stimulate proliferation. The noncanonical pathway stimulates dedifferentiation.

Candidate Homo sapiens genes, from OCR of the figure and alias matching: WNT10A, WNT16, WNT4, WNT3, WNT3A, WNT1, WNT2, WNT8B, CTNNB1, WNT5B, WNT9A, WNT8A, WNT2B, WNT5A, WNT7B, WNT11, WNT10B, WNT9B, WNT7A, WNT6
